Tulp2 (MGI:MGI:1861600)
GO-CAM causal activity model. Organism: Mus musculus.

Annotated activities:
- Tulp2 has phosphoric diester hydrolase activity [sequence similarity: PMID 7509194]
- Tulp2 has protein-containing complex binding [sequence orthology: GO_REF:0000008]